Organism: Lawsonia intracellularis (strain PHE/MN1-00)

Sub-pathway: UDP from UMP (UMPK route)
Step 1 of 1: Uridylate kinase, gene pyrH (LI0382), UniProt Q1MRD8, EC 2.7.4.22
  UMP + ATP = UDP + ADP [RHEA:24400]
  Regulation: Inhibited by UTP.
  Location: Cytoplasm
  Evidence for the pathway: by sequence model

Sub-pathway: CTP from UDP
Step 2 of 2: CTP synthase, gene pyrG (LI0451), UniProt Q1MR71, EC 6.3.4.2
  UTP + L-glutamine + ATP + H2O = CTP + L-glutamate + ADP + phosphate + 2 H(+) [RHEA:26426]
  L-glutamine + H2O = L-glutamate + NH4(+) [RHEA:15889]
  UTP + NH4(+) + ATP = CTP + ADP + phosphate + 2 H(+) [RHEA:16597]
  Regulation: Allosterically activated by GTP, when glutamine is the substrate; GTP has no effect on the reaction when ammonia is the substrate. The allosteric effector GTP functions by stabilizing the protein conformation that binds the tetrahedral intermediate(s) formed during glutamine hydrolysis. Inhibited by the product CTP, via allosteric rather than competitive inhibition.
  Function: Catalyzes the ATP-dependent amination of UTP to CTP with either L-glutamine or ammonia as the source of nitrogen. Regulates intracellular CTP levels through interactions with the four ribonucleotide triphosphates.
  Evidence for the pathway: by sequence model

Pathway: CTP biosynthesis via de novo pathway (pyrimidine metabolism) in Lawsonia intracellularis (strain PHE/MN1-00).
